MNXR171122: reaction in the MetaNetX namespace

Reaction: a 1-acyl-sn-glycero-3-phosphocholine (MNXM1108002) + CoA (MNXM727276) = sn-glycerol 3-phosphocholine (MNXM1369256) + an acyl-CoA (MNXM729257)
Not balanced or not checked.
Compounds:
- a 1-acyl-sn-glycero-3-phosphocholine (MNXM1108002; chebi:58168), C9H19NO7P*, charge 0, SMILES [*]C(=O)OC[C@@H](O)COP(=O)([O-])OCC[N+](C)(C)C
- CoA (MNXM727276; chebi:57287), C21H32N7O16P3S, charge -4, SMILES CC(C)(COP(=O)([O-])OP(=O)([O-])OC[C@H]1O[C@@H](N2C=NC3=C2N=CN=C3N)[C@H](O)[C@@H]1OP(=O)([O-])[O-])[C@@H](O)C(=O)NCCC(=O)NCCS
- sn-glycerol 3-phosphocholine (MNXM1369256; chebi:16870), C8H20NO6P, charge 0, SMILES C[N+](C)(C)CCOP(=O)([O-])OC[C@H](O)CO
- an acyl-CoA (MNXM729257; chebi:58342), C22H31N7O17P3S*, charge -4, SMILES [*]C(=O)SCCNC(=O)CCNC(=O)[C@H](O)C(C)(C)COP(=O)([O-])OP(=O)([O-])OC[C@H]1O[C@@H](N2C=NC3=C2N=CN=C3N)[C@H](O)[C@@H]1OP(=O)([O-])[O-]

The same reaction in each source database:
- Rhea 58476: sn-glycerol 3-phosphocholine + an acyl-CoA = a 1-acyl-sn-glycero-3-phosphocholine + CoA
